Fatty-Acid-FAKB (cpd36762) in ModelSEED biochemistry

Synonyms: a fatty acid-[fatty acid-binding protein]

MetaCyc Fatty-Acid-FAKB

Formed in:
- Fatty-Acids + Acyl-PO4-FAKB <=> Acyl-Phosphates + Fatty-Acid-FAKB (rxn43504)
- Fatty-Acids + FakB <=> Fatty-Acid-FAKB (rxn45758)
Consumed in:
- ATP + Fatty-Acid-FAKB <=> ADP + Acyl-PO4-FAKB (rxn48217)